RHEA:63712: a (7Z,10Z,13Z,16Z)-docosatetraenoyl derivative + 2 Fe(II)-[cytochrome b5] + O2 + 2 H(+) = a (4Z,7Z,10Z,13Z,16Z)-docosapentaenoyl derivative + 2 Fe(III)-[cytochrome b5] + 2 H2O

Participants:
- a (7Z,10Z,13Z,16Z)-docosatetraenoyl derivative [(7Z,10Z,13Z,16Z)-docosatetraenoyl derivative]: CHEBI:149498; formula C22H35OR, charge 0; SMILES *C(=O)CCCCC/C=C\C/C=C\C/C=C\C/C=C\CCCCC
- O2 [dioxygen]: CHEBI:15379; formula O2, charge 0; SMILES O=O
- 2 x Fe(II)-[cytochrome b5]: GENERIC:10438; reactive part Fe(2+) (CHEBI:29033)
- 2 x H(+) [hydron]: CHEBI:15378; formula H, charge 1; SMILES [H+]
- a (4Z,7Z,10Z,13Z,16Z)-docosapentaenoyl derivative [(4Z,7Z,10Z,13Z,16Z)-docosapentaenoyl derivative]: CHEBI:149502; formula C22H33OR, charge 0; SMILES *C(=O)CC/C=C\C/C=C\C/C=C\C/C=C\C/C=C\CCCCC
- 2 x Fe(III)-[cytochrome b5]: GENERIC:10439; reactive part Fe(3+) (CHEBI:29034)
- 2 x H2O [water]: CHEBI:15377; formula H2O, charge 0; SMILES O
Reaction SMILES (left to right): *C(=O)CCCCC/C=C\C/C=C\C/C=C\C/C=C\CCCCC.[Fe+2].[Fe+2].O=O.[H+].[H+]>>*C(=O)CC/C=C\C/C=C\C/C=C\C/C=C\C/C=C\CCCCC.[Fe+3].[Fe+3].[H]O[H].[H]O[H]
Status: approved, chemically balanced.
General form of 1 reaction(s):
- (7Z,10Z,13Z,16Z)-docosatetraenoyl-CoA + 2 Fe(II)-[cytochrome b5] + O2 + 2 H(+) = (4Z,7Z,10Z,13Z,16Z)-docosapentaenoyl-CoA + 2 Fe(III)-[cytochrome b5] + 2 H2O (RHEA:63648)

Literature: PMID:17291553, PMID:12911321, PMID:11397798
